Shc-Grb2-mSos1 complex, EGF stimulated
Mus musculus, CORUM

The authors analysed the binding of Grb2-mSos1 to different phosphopeptides Shc pYVNV, EGFR1068, IR-PEP. Shc pYVNV showed the highest affinity.

Functions: G-protein coupled receptor signaling pathway; transmembrane receptor protein tyrosine kinase signaling pathway
Purification: surface plasmon resonance
Reference: PMID 8940013

Subunits (3):
- Grb2 (growth factor receptor bound protein 2): Growth factor receptor-bound protein 2
- Shc1 (src homology 2 domain-containing transforming protein C1): SHC-transforming protein 1 
- Sos1 (SOS Ras/Rac guanine nucleotide exchange factor 1): Son of sevenless like-protein 1
